Possible Homo sapiens genes, matched automatically to the figure's text: TG, GPX2, TXNRD1

Caption: Schematic simplified representation of thyroid hormone synthesis. Iodide (I−) enters thyroid follicular cells by active transport via the sodium (Na+)-iodide symporter (NIS), and is then exported via other channels into the follicular lumen (the colloid area), where it is oxidized to iodine (I) and used in the iodination of thyroglobulin (Tg). Coupling between di- and/or mono-iodinated tyrosines of Tg produces the thyroid hormones T4 and T3, attached to the Tg backbone. Tg is then endocytosed into the thyroid follicular cells, where it is degraded inside lysosomes, ultimately releasing T4 and T3 into the blood circulation via a monocarboxylate transporter (MCT). Steps affected by Keap1/Nrf2 signaling are highlighted in red font. They include: (i) a positive effect on the transcription of the gene encoding Tg; (ii) a positive effect on the transcription of antioxidant and selenoprotein genes such as Nqo1 (NAD(P)H quinone dehydrogenase 1), Gpx2 (glutathione peroxidase 2), and Txnrd1 (thioredoxin reductase 1); (iii) a negative effect on Tg iodination; (iv) a positive effect on Tg proteolysis.
Paper: The Keap1/Nrf2 Signaling Pathway in the Thyroid—2020 Update. Christina Thanas, et al. Antioxidants (Basel). 2020 Nov;9(11):1082. PMC7693470, F1
Pathway figure: Schematic simplified representation of thyroid hormone synthesis
